mir430c-12 (ZFIN:ZDB-MIRNAG-090929-224)
GO-CAM causal activity model. Organism: Danio rerio.

Annotated activities:
- dre-mir-430c-12 acts causally upstream of or within ventricular system development [PMID 20448148]